Type: synthetic organic

Targets:
1. GPR139 [GPR139] (agonist; pKi 6.9; human; PMID 34260228)
2. GPR139 [GPR139] (agonist; pEC50 7.7; human; PMID 34260228)

Ligand: zelatriazin (TAK-041)